MNXR188381: 2-C-methyl-D-erythritol 2,4-cyclodiphosphate synthase

Reaction: CMP (MNXM1103302) + 2-C-methyl-D-erythritol 2,4-cyclic diphosphate (MNXM1168) = 4-CDP-2-C-methyl-D-erythritol 2-phosphate (MNXM1641)
Mass and charge balanced.
EC numbers: 4.6.1.12 (2-C-methyl-D-erythritol 2,4-cyclodiphosphate synthase)

The same reaction in each source database:
- BiGG MCS (2-C-methyl-D-erythritol 2,4-cyclodiphosphate synthase): 2-C-methyl-D-erythritol 2,4-cyclodiphosphate + CMP C9H12N3O8P = 2-phospho-4-(cytidine 5'-diphospho)-2-C-methyl-D-erythritol
- BiGG MECDPS (2-C-methyl-D-erythritol 2,4-cyclodiphosphate synthase): 2-C-methyl-D-erythritol 2,4-cyclodiphosphate + CMP C9H12N3O8P = 2-phospho-4-(cytidine 5'-diphospho)-2-C-methyl-D-erythritol
- KEGG R05637 (2-phospho-4-(cytidine 5'-diphospho)-2-C-methyl-D-erythritol CMP-lyase (cyclizing)): 2-Phospho-4-(cytidine 5'-diphospho)-2-C-methyl-D-erythritol <=> 2-C-Methyl-D-erythritol 2,4-cyclodiphosphate + CMP
- MetaCyc RXN0-302: 2-phospho-4-(cytidine 5'-diphospho)-2-C-methyl-D-erythritol => 2-C-methyl-D-erythritol-2,4-cyclodiphosphate + CMP
- Rhea 23864: 4-CDP-2-C-methyl-D-erythritol 2-phosphate = 2-C-methyl-D-erythritol 2,4-cyclic diphosphate + CMP
- SABIO-RK 5235: 2-Phospho-4-(cytidine 5'-diphospho)-2-C-methyl-D-erythritol = CMP + 2-C-Methyl-D-erythritol 2,4-cyclodiphosphate
- ModelSEED rxn03910 (2-Phospho-4-(cytidine 5'-diphospho)-2-C-methyl-D-erythritol CMP-lyase (cyclizing); 2-C-methyl-D-erythritol 2,4-cyclodiphosphate synthase; 2-C-methyl-D-erythritol2-4-cyclodiphosphatesynthase; 2-Phospho-4-(cytidine 5'-diphospho)-2-C-methyl-D-erythritol; 2-phospho-4-(cytidine 5'-diphospho)-2-C-methyl-D-erythritol CMP-lyase (cyclizing); 2-phospho-4-(cytidine 5'-diphospho)-2-C-methyl-D-erythritol CMP-lyase (cyclizing, 2-C-methyl-D-erythritol 2,4-cyclodiphosphate-forming); 2c-methyl-d-erythritol 2,4-cyclodiphosphate synthase; CMP-lyase (cyclizing); MECDP-synthase; R05637): 2-phospho-4--cytidine5-diphospho-2-C-methyl-D-erythritol = CMP + 2-C-methyl-D-erythritol2-4-cyclodiphosphate
- ModelSEED rxn28646 (2-C-methyl-D-erythritol 2,4-cyclodiphosphate synthase; 2-C-methyl-D-erythritol2-4-cyclodiphosphatesynthase; 2-Phospho-4-(cytidine 5'-diphospho)-2-C-methyl-D-erythritol; 2-Phospho-4-(cytidine 5'-diphospho)-2-C-methyl-D-erythritol CMP-lyase (cyclizing); 2-phospho-4-(cytidine 5'-diphospho)-2-C-methyl-D-erythritol CMP-lyase (cyclizing); 2-phospho-4-(cytidine 5'-diphospho)-2-C-methyl-D-erythritol CMP-lyase (cyclizing, 2-C-methyl-D-erythritol 2,4-cyclodiphosphate-forming); 2c-methyl-d-erythritol 2,4-cyclodiphosphate synthase; CMP-lyase (cyclizing); MECDP-synthase; RXN0-302.d): 2-phospho-4--cytidine5-diphospho-2-C-methyl-D-erythritol = CMP + 2-C-methyl-D-erythritol2-4-cyclodiphosphate
- VMH MECDPS: 2-phospho-4-(cytidine 5-diphospho)-2-C-methyl-D-erythritol => CMP + 2-C-methyl-D-erythritol 2,4-cyclodiphosphate
